Organism: Bos taurus
Type: enzyme
EC: 2.7.1.11
General function: Carbohydrate transport and metabolism
Specific function: ATP + D-fructose 6-phosphate = ADP + D- fructose 1,6-bisphosphate

Associated metabolites
Citric acid; Fructose 6-phosphate; Magnesium; Fructose 1,6-bisphosphate; ADP

Pathways
Carbohydrate degradation; D-glyceraldehyde 3-phosphate and glycerone phosphate from D-glucose: step 3/4; Fructose and Mannose Degradation (SMP0087197); Glycolysis (SMP0087222); LPS and Citrate Signaling and Inflammation (SMP0120946); Pentose Phosphate Pathway (SMP0087246); Warburg Effect (SMP0087270)

Protein: 6-phosphofructokinase, liver type (gene PFKL, UniProt A1A4J1, BMDBP00479)